kasumigamide biosynthetic gene cluster from Microcystis aeruginosa NIES-87 (MIBiG BGC0001631)

Organism: Microcystis aeruginosa NIES-87 (NCBI taxon 449440)
Biosynthetic class: NRPS, Type I; PKS
Locus: LC160291.1
Annotation: completeness unknown, quality questionable.

Compounds
- kasumigamide: C40H50N8O9, 786.3701 Da; SMILES NC(=N)NCCC[C@@H](NC(=O)C[C@H](O)[C@@H](CC1=CNC2=CC=CC=C12)NC(=O)CCNC(=O)[C@H](O)CC1=CC=CC=C1)C(=O)N[C@H]([C@H](O)C1=CC=CC=C1)C(O)=O

Genes, in cluster order
- ORFM1 (BAW32331.1; 65 aa, + strand): transferase
- makasA (BAW32332.1; 1350 aa, + strand): nonribosomal peptide synthetase. predicted role: biosynthetic; domain order AMP-binding - PKS_KR - PCP
- makasB (BAW32333.1; 2127 aa, + strand): nonribosomal peptide synthetase. predicted role: biosynthetic; domain order Condensation_LCL - AMP-binding - PCP - Condensation_LCL - AMP-binding - PCP
- makasC (BAW32334.1; 4115 aa, + strand): hybrid cis-AT polyketide synthase - nonribosomal peptide synthetase. predicted role: biosynthetic; domain order Condensation_LCL - AMP-binding - PCP - Epimerization - Condensation_DCL - AMP-binding - PCP - PKS_KS(Hybrid-KS) - PKS_AT - PKS_KR - PCP
- makasD (BAW32335.1; 533 aa, + strand): hydroxylase
- ORFM2 (BAW32336.1; 109 aa, - strand): transferase

Assembly line
Modules named Unk have no recorded position, so they may be out of order or listed twice.
Module Unk01 on makasA (NRPS type1): adenylation selecting phenylpyruvic acid [ATP-PPi exchange assay; Structure-based inference]
Module Unk02 on makasB (NRPS type1): adenylation selecting beta-alanine [ATP-PPi exchange assay; Structure-based inference]
Module Unk03 on makasB (NRPS type1): adenylation selecting tryptophan [ATP-PPi exchange assay; Structure-based inference]
Module Unk04 on makasC (NRPS type1): adenylation selecting arginine [ATP-PPi exchange assay; Structure-based inference]
Module Unk05 on makasC (NRPS type1): adenylation selecting R-beta-hydroxyphenylalanine, phenylalanine, D-phenylalanine [ATP-PPi exchange assay; Structure-based inference]

References: PMID 27732651